Organism: Geobacillus sp. (strain WCH70)

Sub-pathway: sulfite from sulfate
Member: Adenosine 5'-phosphosulfate reductase, gene cysH (GWCH70_0413), UniProt C5D5A7, EC 1.8.4.10
  [thioredoxin]-disulfide + sulfite + AMP + 2 H(+) = adenosine 5'-phosphosulfate + [thioredoxin]-dithiol [RHEA:21976]
  Cofactors: [4Fe-4S] cluster
  Location: Cytoplasm
  Function: Catalyzes the formation of sulfite from adenosine 5'-phosphosulfate (APS) using thioredoxin as an electron donor.
  Evidence for the pathway: by sequence model
Step 1 of 3: Sulfate adenylyltransferase, gene sat (GWCH70_0412), UniProt C5D5A6, EC 2.7.7.4
  sulfate + ATP + H(+) = adenosine 5'-phosphosulfate + diphosphate [RHEA:18133]
  Evidence for the pathway: by sequence model

Pathway: hydrogen sulfide biosynthesis (sulfur metabolism) in Geobacillus sp. (strain WCH70).
